CYBA (Homo sapiens): relations recorded in PathBank
These relations were computed from reaction records, so a cited paper may support only one of the underlying steps.

CYBA catalyses a step that follows the step catalysed by AOC1; AOX1; IL4I1; MAOA; PNPO; SLC5A5.